A KEGG reference pathway (all organisms)

Interactions and regulation
  PEX1 is linked to PEX6 (relation type not given).
  PEX6 is linked to PEX26 (relation type not given).
  PEX7 is linked to PEX5 (relation type not given).
  PEX5 is linked to PEX14 (relation type not given).
  PEX13 is linked to PEX14 (relation type not given).

Orthologs on the map
  isocitrate dehydrogenase (IDH1, IDH2, K00031) [EC 1.1.1.42]: human IDH1, IDH2; budding yeast IDP1, IDP2, IDP3; E. coli icd
  xanthine dehydrogenase/oxidase (XDH, K00106) [EC 1.17.1.4, 1.17.3.2]: human XDH
  acyl-CoA oxidase (ACOX1_3, POX1, K00232) [EC 1.3.3.6]: human ACOX1, ACOX3; budding yeast POX1
  D-aspartate oxidase (DDO, K00272) [EC 1.4.3.1]: human DDO
  D-amino-acid oxidase (DAO, aao, K00273) [EC 1.4.3.3]: human DAO
  sarcosine oxidase / L-pipecolate oxidase (PIPOX, K00306) [EC 1.5.3.1, 1.5.3.7]: human PIPOX
  N1-acetylpolyamine oxidase (PAOX, K00308) [EC 1.5.3.13]: human PAOX
  phytanoyl-CoA hydroxylase (PHYH, K00477) [EC 1.14.11.18]: human PHYH
  carnitine O-acetyltransferase (CRAT, K00624) [EC 2.3.1.7]: human CRAT; budding yeast YAT1, YAT2, CAT2
  glyceronephosphate O-acyltransferase (GNPAT, K00649) [EC 2.3.1.42]: human GNPAT
  bile acid-CoA:amino acid N-acyltransferase (BAAT, K00659) [EC 2.3.1.65, 3.1.2.27, 3.1.2.2]: human BAAT
  alkyldihydroxyacetonephosphate synthase (AGPS, agpS, K00803) [EC 2.5.1.26]: human AGPS
  alanine-glyoxylate transaminase / serine-glyoxylate transaminase / serine-pyruvate transaminase (AGXT, K00830) [EC 2.6.1.44, 2.6.1.45, 2.6.1.51]: human AGXT; budding yeast AGX1
  mevalonate kinase (MVK, mvaK1, K00869) [EC 2.7.1.36]: human MVK; budding yeast ERG12
  malonyl-CoA decarboxylase (MLYCD, K01578) [EC 4.1.1.9]: human MLYCD
  hydroxymethylglutaryl-CoA lyase (HMGCL, hmgL, K01640) [EC 4.1.3.4]: human HMGCL, HMGCLL1
  alpha-methylacyl-CoA racemase (AMACR, mcr, K01796) [EC 5.1.99.4]: human AMACR
  long-chain-fatty-acid---CoA ligase (ACSL, fadD, K01897) [EC 6.2.1.3]: human ACSL1, ACSL3, ACSL4, ACSL6, ACSL5; budding yeast FAA2, FAA3, FAA4, FAA1; E. coli fadD
  NAD+ diphosphatase (NUDT12_13, nudC, K03426) [EC 3.6.1.22]: human NUDT13, NUDT12; budding yeast NPY1; E. coli nudC
  catalase (katE, CAT, K03781) [EC 1.11.1.6]: human CAT; budding yeast CTA1, CTT1; E. coli katE
  superoxide dismutase, Fe-Mn family (SOD2, K04564) [EC 1.15.1.1]: human SOD2; budding yeast MRP1, SOD2, RSM26; E. coli sodB, sodA
  superoxide dismutase, Cu-Zn family (SOD1, K04565) [EC 1.15.1.1]: human SOD1; budding yeast SOD1; E. coli sodC
  ATP-binding cassette, subfamily D (ALD), member 1 (ABCD1, ALD, K05675) [EC 7.6.2.4]: human ABCD1
  ATP-binding cassette, subfamily D (ALD), member 2 (ABCD2, ALDL1, K05676) [EC 7.6.2.4]: human ABCD2
  ATP-binding cassette, subfamily D (ALD), member 3 (ABCD3, PMP70, K05677) [EC 7.6.2.4]: human ABCD3
  ATP-binding cassette, subfamily D (ALD), member 4 (ABCD4, PXMP1L, K05678) [EC 7.6.2.8]: human ABCD4
  carnitine O-octanoyltransferase (CROT, K05940) [EC 2.3.1.137]: human CROT
  peroxin-2 (PEX2, PXMP3, K06664) [EC 2.3.2.27, 2.3.2.36]: human PEX2; budding yeast PEX2
  acetyl-CoA acyltransferase 1 (ACAA1, POT1, K07513) [EC 2.3.1.16]: human ACAA1; budding yeast POT1
  enoyl-CoA hydratase / 3-hydroxyacyl-CoA dehydrogenase / 3,2-trans-enoyl-CoA isomerase (EHHADH, K07514) [EC 4.2.1.17, 1.1.1.35, 5.3.3.8]: human EHHADH
  peroxisomal trans-2-enoyl-CoA reductase (PECR, K07753) [EC 1.3.1.38]: human PECR
  soluble epoxide hydrolase / lipid-phosphate phosphatase (EPHX2, K08726) [EC 3.3.2.10, 3.1.3.76]: human EPHX2
  solute carrier family 27 (fatty acid transporter), member 2 (SLC27A2, FACVL1, K08746) [EC 6.2.1.-, 6.2.1.3]: human SLC27A2
  sterol carrier protein 2 (SCP2, SCPX, K08764) [EC 2.3.1.176]: human SCP2
  3alpha,7alpha,12alpha-trihydroxy-5beta-cholestanoyl-CoA 24-hydroxylase (ACOX2, K10214) [EC 1.17.99.3]: human ACOX2
  dehydrogenase/reductase SDR family member 4 (DHRS4, K11147) [EC 1.1.-.-]: human DHRS4, DHRS4L1
  peroxiredoxin 5 (PRDX5, K11187) [EC 1.11.1.24]: human PRDX5
  (S)-2-hydroxy-acid oxidase (HAO, K11517) [EC 1.1.3.15]: human HAO2, HAO1
  acyl-CoA thioesterase 8 (ACOT8, PTE, K11992) [EC 3.1.2.27]: human ACOT8
  2-hydroxyacyl-CoA lyase (HACL1, K12261) [EC 4.1.2.63]: human HACL1; budding yeast PXP1
  (3R)-3-hydroxyacyl-CoA dehydrogenase / 3a,7a,12a-trihydroxy-5b-cholest-24-enoyl-CoA hydratase / enoyl-CoA hydratase 2 (HSD17B4, K12405) [EC 1.1.1.-, 4.2.1.107, 4.2.1.119]: human HSD17B4
  Delta3,5-Delta2,4-dienoyl-CoA isomerase (ECH1, K12663) [EC 5.3.3.21]: human ECH1
  2,4-dienoyl-CoA reductase [(3E)-enoyl-CoA-producing], peroxisomal (DECR2, SPS19, K13237) [EC 1.3.1.124]: human DECR2; budding yeast SPS19
  Delta3-Delta2-enoyl-CoA isomerase (ECI2, PECI, K13239) [EC 5.3.3.8]: human ECI2; budding yeast ECI1
  nitric-oxide synthase, inducible (NOS2, K13241) [EC 1.14.13.39]: human NOS2
  phosphomevalonate kinase (PMVK, K13273) [EC 2.7.4.2]: human PMVK
  peroxiredoxin 1 (PRDX1, K13279) [EC 1.11.1.24]: human PRDX1
  glutathione S-transferase kappa 1 (GSTK1, K13299) [EC 2.5.1.18]: human GSTK1
  peroxin-16 (PEX16, K13335): human PEX16
  peroxin-3 (PEX3, K13336): human PEX3; budding yeast PEX3
  peroxin-19 (PEX19, K13337): human PEX19; budding yeast PEX19
  peroxin-1 (PEX1, K13338) [EC 3.6.4.-]: human PEX1; budding yeast PEX1
  peroxin-6 (PEX6, PXAAA1, K13339) [EC 3.6.4.-]: human PEX6; budding yeast PEX6
  peroxin-26 (PEX26, K13340): human PEX26
  peroxin-7 (PEX7, PTS2R, K13341): human PEX7; budding yeast PEX7
  peroxin-5 (PEX5, PXR1, K13342): human PEX5L, PEX5; budding yeast PEX5
  peroxin-14 (PEX14, K13343): human PEX14; budding yeast PEX14
  peroxin-13 (PEX13, K13344): human PEX13; budding yeast PEX13
  peroxin-12 (PEX12, PAF3, K13345): human PEX12; budding yeast PEX12
  peroxin-10 (PEX10, K13346) [EC 2.3.2.27]: human PEX10; budding yeast PEX10
  peroxisomal membrane protein 2 (PXMP2, PMP22, K13347): human PXMP2
  protein Mpv17 (MPV17, K13348): human MPV17, MPV17L2; budding yeast SYM1
  Mpv17-like protein (MPV17L, K13349): human MPV17L
  peroxisomal membrane protein 4 (PXMP4, PMP24, K13350): human PXMP4
  peroxin-11A (PEX11A, K13351): human PEX11A
  peroxin-11B (PEX11B, K13352): human 101060567, PEX11B; budding yeast PEX11
  peroxin-11C (PEX11C, K13353): human PEX11G
  solute carrier family 25 (peroxisomal adenine nucleotide transporter), member 17 (SLC25A17, PMP34, K13354): human SLC25A17; budding yeast ANT1
  acyl-coenzyme A diphosphatase NUDT19, mitochondrial (NUDT19, K13355) [EC 3.6.1.77]: human NUDT19
  alcohol-forming fatty acyl-CoA reductase (FAR, K13356) [EC 1.2.1.84]: human FAR2, FAR1
  ATP-binding cassette, subfamily D (ALD), peroxisomal long-chain fatty acid import protein (PXA, K15628) [EC 7.6.2.4]: budding yeast PXA2, PXA1
  peroxisomal coenzyme A diphosphatase NUDT7 (NUDT7, K17879) [EC 3.6.1.77]: human NUDT7
  Delta3,5-Delta2,4-dienoyl-CoA isomerase (DCI1, K22587) [EC 5.3.3.21]: budding yeast DCI1
  ATP-binding cassette, subfamily D (ALD), peroxisomal ABC transporter (ABCD1, PXA1, K25819) [EC 7.6.2.4]

This pathway is Peroxisome.
KEGG reference pathway map04146
Class: Cellular Processes > Transport and catabolism

Peroxisomes are essential organelles that play a key role in redox signalling and lipid homeostasis. They contribute to many crucial metabolic processes such as fatty acid oxidation, biosynthesis of ether lipids and free radical detoxification. The biogenesis of peroxisomes starts with the early peroxins PEX3, PEX16 and PEX19 and proceeds via several steps. The import of membrane proteins into peroxisomes needs PEX19 for recognition, targeting and insertion via docking at PEX3. Matrix proteins in the cytosol are recognized by peroxisomal targeting signals (PTS) and transported to the docking complex at the peroxisomal membrane. Peroxisomes' deficiencies lead to severe and often fatal inherited peroxisomal disorders (PD). PDs are usually classified in two groups. The first group is disorders of peroxisome biogenesis which include Zellweger syndrome, and the second group is single peroxisomal enzyme deficiencies.

Related pathways
  Fatty acid degradation (map00071)
  Primary bile acid biosynthesis (map00120)
  Purine metabolism (map00230)
  Glycerophospholipid metabolism (map00564)
  Ether lipid metabolism (map00565)
  Retinol metabolism (map00830)
  Terpenoid backbone biosynthesis (map00900)
  PPAR signaling pathway (map03320)

Cross-references
  GO: 0005777

References
  Wanders RJ and Waterham HR. Peroxisomal disorders: the single peroxisomal enzyme deficiencies. Biochim Biophys Acta 1763:1707-20 (2006) doi:10.1016/j.bbamcr.2006.08.010
  Steinberg SJ et al. Peroxisome biogenesis disorders. Biochim Biophys Acta 1763:1733-48 (2006) doi:10.1016/j.bbamcr.2006.09.010
  Rottensteiner H and Theodoulou FL. The ins and outs of peroxisomes: co-ordination of membrane transport and peroxisomal metabolism. Biochim Biophys Acta 1763:1527-40 (2006) doi:10.1016/j.bbamcr.2006.08.012
  Iida R et al. Human Mpv17-like protein is localized in peroxisomes and regulates expression of antioxidant enzymes. Biochem Biophys Res Commun 344:948-54 (2006) doi:10.1016/j.bbrc.2006.04.008
  PubMed ids linked to this entry: 16631601, 17010456, 17055078, 17055079
